Plasminogen-like protein A (gene PLGLA, UniProt Q15195, HMDBP13491); also called Plasminogen-like protein A1, Plasminogen-related protein A

Organism: Homo sapiens
Specific function: May bind non-covalently to lysine binding sites present in the kringle structures of plasminogen. This may interfere with the binding of fibrin or alpha-2-antiplasmin to plasminogen and may result in the localization of activity at sites necessary for extracellular matrix destruction (By similarity).
Domains: PAN_1 (PF00024)

Associated metabolites:
Fibrin

Gene Ontology:
Cellular component: extracellular region
Molecular function: serine-type endopeptidase activity

References:
PMID 1554698, PMID 10092845